thiosulfate:[SoxY protein]-S-sulfanyl-L-cysteine thiosufotransferase
KEGG reaction R12164

[Equation]
[SoxY protein]-S-sulfanyl-L-cysteine + Thiosulfate + 2 Ferricytochrome c <=> [SoxY protein]-S-(2-sulfodisulfanyl)-L-cysteine + 2 Ferrocytochrome c + 2 H+

[Compounds]
H+ (C00080, H)
Ferricytochrome c (C00125, C42H44FeN8O8S2R4)
Ferrocytochrome c (C00126, C42H44FeN8O8S2R4)
Thiosulfate (C00320, HS2O3)
[SoxY protein]-S-sulfanyl-L-cysteine (C21898)
[SoxY protein]-S-(2-sulfodisulfanyl)-L-cysteine (C21899)

[Substrate-product pairs]
[SoxY protein]-S-sulfanyl-L-cysteine / [SoxY protein]-S-(2-sulfodisulfanyl)-L-cysteine (RC03564)

[Enzymes]
L-cysteine S-thiosulfotransferase (EC 2.8.5.2)

[Orthologs]
L-cysteine S-thiosulfotransferase (soxA, K17222)
L-cysteine S-thiosulfotransferase (soxX, K17223)
